Compound: FMN-N5-oxide
KEGG compound C22238

## Properties
- Formula: C17H21N4O10P
- Exact mass: 472.0995
- Mol weight: 472.34

## Reactions
- Dibenzothiophene-5,5-dioxide + FMN-N5-peroxide <=> 2'-Hydroxybiphenyl-2-sulfinate + FMN-N5-oxide (R12538, EC 1.14.14.22)
- FMN-N5-oxide + NADH <=> FMN + H2O + NAD+ + H+ (R12539, EC 1.14.14.22, 1.14.99.46)
- Uracil + FMN-N5-peroxide <=> Ureidoacrylate + FMN-N5-oxide (R12545, EC 1.14.99.46)
- Thymine + FMN-N5-peroxide <=> Methylureidoacrylate + FMN-N5-oxide (R12547, EC 1.14.99.46)

## Cross-references
- PubChem: 405226429
